Reaction: H2O + O2 + Deoxyguanosine <-> H2O2 + 2'-Deoxy-8-hydroxyguanosine (SABIO-RK)
MetaNetX Reaction: MNXR130899

Homo sapiens: xanthine oxidase (EC 1.17.3.2), XDH (P47989). Source: Xanthine oxidase from human liver: purification and characterization (PMID 3010873).
  O2 + H2O + Deoxyguanosine => H2O2 + 2'-Deoxy-8-hydroxyguanosine; tissue liver; rate law Michaelis-Menten; pH 6.8, 37 °C; Vmax 3.6e-07 ± 1.833e-08 mol s^-1 g^-1, Km(Deoxyguanosine) 0.0003 ± 4e-05 M